IMP biosynthesis via de novo pathway in Yersinia pestis (strain Pestoides F)

Class: Purine metabolism

Sub-pathway: 5-amino-1-(5-phospho-D-ribosyl)imidazole-4-carboxamide from 5-amino-1-(5-phospho-D-ribosyl)imidazole-4-carboxylate
Step 1 of 2: Phosphoribosylaminoimidazole-succinocarboxamide synthase, gene purC (YPDSF_2164), UniProt A4TMM9, EC 6.3.2.6
  5-amino-1-(5-phospho-D-ribosyl)imidazole-4-carboxylate + L-aspartate + ATP = (2S)-2-[5-amino-1-(5-phospho-beta-D-ribosyl)imidazole-4-carboxamido]succinate + ADP + phosphate + 2 H(+) [RHEA:22628]
  Evidence for the pathway: by sequence model

Sub-pathway: 5-formamido-1-(5-phospho-D-ribosyl)imidazole-4-carboxamide from 5-amino-1-(5-phospho-D-ribosyl)imidazole-4-carboxamide (10-formyl THF route)
Step 1 of 1: Bifunctional purine biosynthesis protein PurH, gene purH (YPDSF_3726), UniProt A4TS14, EC 2.1.2.3, 3.5.4.10
  (6R)-10-formyltetrahydrofolate + 5-amino-1-(5-phospho-beta-D-ribosyl)imidazole-4-carboxamide = 5-formamido-1-(5-phospho-D-ribosyl)imidazole-4-carboxamide + (6S)-5,6,7,8-tetrahydrofolate [RHEA:22192]
  IMP + H2O = 5-formamido-1-(5-phospho-D-ribosyl)imidazole-4-carboxamide [RHEA:18445]
  Evidence for the pathway: by sequence model

Sub-pathway: IMP from 5-formamido-1-(5-phospho-D-ribosyl)imidazole-4-carboxamide
Step 1 of 1: Bifunctional purine biosynthesis protein PurH, gene purH (YPDSF_3726), UniProt A4TS14, EC 2.1.2.3, 3.5.4.10
  (6R)-10-formyltetrahydrofolate + 5-amino-1-(5-phospho-beta-D-ribosyl)imidazole-4-carboxamide = 5-formamido-1-(5-phospho-D-ribosyl)imidazole-4-carboxamide + (6S)-5,6,7,8-tetrahydrofolate [RHEA:22192]
  IMP + H2O = 5-formamido-1-(5-phospho-D-ribosyl)imidazole-4-carboxamide [RHEA:18445]
  Evidence for the pathway: by sequence model

Sub-pathway: N(2)-formyl-N(1)-(5-phospho-D-ribosyl)glycinamide from N(1)-(5-phospho-D-ribosyl)glycinamide (formate route)
Step 1 of 1: Formate-dependent phosphoribosylglycinamide formyltransferase, gene purT (YPDSF_1348), UniProt A4TKC7, EC 6.3.1.21
  N(1)-(5-phospho-beta-D-ribosyl)glycinamide + formate + ATP => N(2)-formyl-N(1)-(5-phospho-beta-D-ribosyl)glycinamide + ADP + phosphate + H(+) [RHEA:24829]
  Function: Involved in the de novo purine biosynthesis. Catalyzes the transfer of formate to 5-phospho-ribosyl-glycinamide (GAR), producing 5-phospho-ribosyl-N-formylglycinamide (FGAR). Formate is provided by PurU via hydrolysis of 10-formyl-tetrahydrofolate.
  Evidence for the pathway: by sequence model

Sub-pathway: 5-amino-1-(5-phospho-D-ribosyl)imidazole from N(2)-formyl-N(1)-(5-phospho-D-ribosyl)glycinamide
Step 2 of 2: Phosphoribosylformylglycinamidine cyclo-ligase, gene purM (YPDSF_2178), UniProt A4TMP3, EC 6.3.3.1
  2-formamido-N(1)-(5-O-phospho-beta-D-ribosyl)acetamidine + ATP = 5-amino-1-(5-phospho-beta-D-ribosyl)imidazole + ADP + phosphate + H(+) [RHEA:23032]
  Location: Cytoplasm
  Evidence for the pathway: by sequence model
